# Tiazotic acid (INN)
KEGG drug D10852

Properties
* Formula: C5H7N3O2S
* Exact mass: 173.0259
* Mol weight: 173.20

Classification
* Anatomical Therapeutic Chemical (ATC) classification > C CARDIOVASCULAR SYSTEM > C01 CARDIAC THERAPY > C01E OTHER CARDIAC PREPARATIONS > C01EB Other cardiac preparations > C01EB23 Tiazotic acid

Comment
* ATC code: C01EB23

Cross-references
* CAS: 64679-65-8
* PubChem: 319902652
